# HutC regulon

Organism: Shewanella denitrificans OS217
Source: RegPrecise 3
Regulator type: Transcription factor
Regulation mode: repressor
Size: 4 genes in 2 operons
Method: comparative genomics reconstruction; positions are relative to the first gene's start codon

Regulated operons:
- hutI. Site: TACCTTGTATATACAAGCCA at -90 (score 5.6). Genes: hutI (Sden_0081): Imidazolonepropionase (EC 3.5.2.7).
- hutC-hutU-hutH. Site: TGGCTTGTATATACAAGGTA at -86 (score 5.7). Genes: hutC (Sden_0082): Histidine utilization repressor, GntR family; hutU (Sden_0083): Urocanate hydratase (EC 4.2.1.49); hutH (Sden_0084): Histidine ammonia-lyase (EC 4.3.1.3).

Biological process: Histidine utilization
Effector: cis-Urocanic acid
Regulator family: GntR/Others
Regulator locus tag: Sden_0082
Regulog: HutC - Shewanellaceae
